ropinirole
Sus scrofa, Comparative Toxicogenomics Database, MeSH C046649

Effects on cell and tissue processes:
- [deoxynivalenol affects regulation of cellular metabolic process] which results in decreased abundance of ropinirole metabolite, in Intestinal Mucosa, Cell Line (PMID 35307453)
